The Myelin Proteolipid Protein (MPLP) Family (TC 9.B.38)

Transporter Classification Database family. Class 9: Incompletely Characterized Transport Systems; subclass 9.B: Putative transport proteins. 5 transport systems.

9.B.38.1.1  The vesicular neuronal 4 TMS glycoprotein, M6a (278 aas)AnimalsGP-6a of Mus musculus (P35802)
Protein: Gpm6a (P35802) - Neuronal membrane glycoprotein M6-a - Mus musculus (Mouse) - 4 TMS - Membrane / Multi-pass membrane protein
PMIDs: 8398137, 15489334
Pfam: PF01275

9.B.38.1.2  The 2 TMS Pelizaeus-Merzbacher disease (spastic paraplegia 2) protein; 136 aas
Example: The PMD protein of Homo sapiens (B1B1G5) [Animals]
Protein: B1B1G5 - Proteolipid protein 1 - Homo sapiens (Human) - 2 TMS - Membrane / Multi-pass membrane protein
Pfam: PF01275

9.B.38.1.3  Neuronal membrane glycoprotein M6-b (M6b) (Rhombencephalic expression protein-29 kDa) (Rhombex-29)
Example: AnimalsGpm6b of Mus musculus
Protein: Gpm6b (P35803) - Neuronal membrane glycoprotein M6-b - Mus musculus (Mouse) - 4 TMS - Membrane / Multi-pass membrane protein
PMIDs: 8398137, 11749036, 16141072, 19468303, 15489334, 17114649, 18581270
Pfam: PF01275

9.B.38.1.4  Proteolipid protein 1, PLP1, of 277 aas and 4 TMSs. The gene encoding this protein is upregulated with uterine fibrosis and may be a diagnostic marker for it (Cai et al. 2022).
Example: PLP1 of Homo sapiens
Protein: PLP1 (P60201) - Myelin proteolipid protein - Homo sapiens (Human) - 4 TMS - Cell membrane / Multi-pass membrane protein

9.B.38.2.1  The 8 TMS GP M6a homologue (577 aas)CiliatesGP-6a homologue of Paramecium tetraurelia (XP_001459279)
Protein: GSPATT00024613001 (A0E9B5) - GP-6a - Paramecium tetraurelia - 9 TMS - Membrane / Multi-pass membrane protein
PMIDs: 17086204